Adenine Nucleotides
organism not stated, Comparative Toxicogenomics Database, MeSH D000227

Effects on cell and tissue processes:
- [Glucagon results in increased gluconeogenesis] inhibits the reaction [Xylitol results in increased degradation of Adenine Nucleotides] (PMID 8931639)
